dihydromonacolin L-[lovastatin nonaketide synthase] (cpd41774) in ModelSEED biochemistry

Formed in:
- 11 NADPH + S-Adenosyl-L-methionine + 19 H+ + 9 Malonyl-CoA + holo-[lovastatin nonaketide synthase] <=> 6 H2O + 11 NADP + 9 CoA + 9 CO2 + S-Adenosyl-homocysteine + dihydromonacolin L-[lovastatin nonaketide synthase] (rxn49212)
Consumed in:
- H2O + dihydromonacolin L-[lovastatin nonaketide synthase] <=> H+ + dihydromonacolin L acid + holo-[lovastatin nonaketide synthase] (rxn48692)